Pathway figure: Splicing-factor oncoprotein SRSF1 stabilizes p53 via RPL5 and induces cellular senescence
Paper: Splicing-factor oncoprotein SRSF1 stabilizes p53 via RPL5 and induces cellular senescence. Oliver I. Fregoso, et al. Mol Cell. ;50(1):56-66. PMC3628402, F6
Candidate Homo sapiens genes, from OCR of the figure and alias matching: SRSF1, RRM2, RRM1, RPL5, MDM2

Caption: We have identified SRSF1 as a critical component of the RP-MDM2 complex, which is formed in response to induction of ribosomal stress. Sequestration of the E3 ligase MDM2 in this complex results in decreased ubiquitylation and increased stability of the tumor-supressor p53 protein. Moreover, we have identified and characterized an anti-tumorigenic response that primary cells mount in response to overexpression of the SRSF1 oncoprotein, which triggers the formation of a nuclear ternary SRSF1-RPL5-MDM2 complex, leading to activation of the p53-mediated tumor-suppressive pathway and OIS.
